# DNA gyrase subunit A (gyrA, b2231, UniProt P0AES4)

Organism: Escherichia coli K-12 MG1655
EC: 5.6.2.2
Location: Cytoplasmic
General function: Involved in DNA binding
Specific function: DNA gyrase negatively supercoils closed circular double- stranded DNA in an ATP-dependent manner and also catalyzes the interconversion of other topological isomers of double-stranded DNA rings, including catenanes and knotted rings

## Gene Ontology
Component: chromosome; intracellular non-membrane-bounded organelle; non-membrane-bounded organelle; organelle
Function: adenyl nucleotide binding; adenyl ribonucleotide binding; ATP binding; binding; DNA binding; DNA topoisomerase (ATP-hydrolyzing) activity; DNA topoisomerase activity; nucleic acid binding; nucleoside binding; purine nucleoside binding
Process: cellular macromolecule metabolic process; DNA metabolic process; DNA topological change; macromolecule metabolic process; metabolic process

## References
PMID 9278503, PMID 2548439, PMID 1850970, PMID 16738553, PMID 3031051, PMID 2834621, PMID 3029031, PMID 9278055, PMID 1850972, PMID 2828631, PMID 9205837, PMID 2168148, PMID 2830458